# Transferred to 1.14.14.57
EC 1.14.13.97
Class: Oxidoreductases > Acting on paired donors, with incorporation or reduction of molecular oxygen > With NADH or NADPH as one donor, and incorporation of one atom of oxygen into the other donor

[Comment]
Transferred entry: taurochenodeoxycholate 6alpha-hydroxylase. Now EC 1.14.14.57, taurochenodeoxycholate 6alpha-hydroxylase

[History]
EC 1.14.13.97 created 2005, deleted 2018
